Curated chemical-gene interactions, Comparative Toxicogenomics Database
Organism: Mus musculus

Effects on cell and tissue processes:
- the compound inhibits the reaction [Vitamin A results in increased positive regulation of retinoic acid receptor signaling pathway], in Embryo, Mammalian, Fibroblasts, Cell Line (PMID 30818834)

Compound: fluoxastrobin (MeSH C550006)
